RHEA:10196: o-succinylbenzoate synthase

Enzyme classification: EC 4.2.1.113, o-succinylbenzoate synthase
Equation: (1R,6R)-6-hydroxy-2-succinyl-cyclohexa-2,4-diene-1-carboxylate = 2-succinylbenzoate + H2O
Left side:
- (1R,6R)-6-hydroxy-2-succinyl-cyclohexa-2,4-diene-1-carboxylate [(1R,6R)-2-(3-carboxylatopropanoyl)-6-hydroxycyclohexa-2,4-diene-1-carboxylate]: CHEBI:58689; formula C11H10O6, charge -2; SMILES O=C([O-])CCC(=O)C1=CC=C[C@@H](O)[C@@H]1C(=O)[O-]
Right side:
- 2-succinylbenzoate [2-succinatobenzoate]: CHEBI:18325; formula C11H8O5, charge -2; SMILES O=C([O-])CCC(=O)c1ccccc1C(=O)[O-]
- H2O [water]: CHEBI:15377; formula H2O, charge 0; SMILES O
Reaction SMILES (left to right): O=C([O-])CCC(=O)C1=CC=C[C@@H](O)[C@@H]1C(=O)[O-]>>O=C([O-])CCC(=O)C1=CC=CC=C1C(=O)[O-].[H]O[H]
Status: approved, chemically balanced.
Gene Ontology function: GO:0043748 O-succinylbenzoate synthase activity
Cross-references: EcoCyc O-SUCCINYLBENZOATE-COA-SYN-RXN; MetaCyc O-SUCCINYLBENZOATE-COA-SYN-RXN; KEGG R04031

Enzymes curated in Swiss-Prot (94 proteins, 94 organisms):
- Amycolatopsis sp: Aaar, N-succinylamino acid racemase (Q44244; experimental; PMID:10194342, PMID:14705949, PMID:24955846)
- Bacillus subtilis (strain 168): menC, o-succinylbenzoate synthase (O34514; experimental; PMID:10194342)
- Bdellovibrio bacteriovorus (strain ATCC 15356 / DSM 50701 / NCIMB 9529 / HD100): menC, o-succinylbenzoate synthase (Q6MQC7; experimental; PMID:24872444)
- Deinococcus radiodurans (strain ATCC 13939 / DSM 20539 / JCM 16871 / CCUG 27074 / LMG 4051 / NBRC 15346 / NCIMB 9279 / VKM B-1422 / R1): DR_0044, N-succinylamino acid racemase (Q9RYA6; experimental; PMID:24872444)
- Desulfotalea psychrophila (strain LSv54 / DSM 12343): menC, o-succinylbenzoate synthase (Q6ARP5; experimental; PMID:24872444)
- Enterococcus faecalis (strain ATCC 700802 / V583): menC, o-succinylbenzoate synthase (Q838J7; experimental; PMID:24872444)
- Escherichia coli (strain K12): menC, o-succinylbenzoate synthase (P29208; experimental; PMID:10194342, PMID:8335646)
- Geobacillus kaustophilus (strain HTA426): menC, o-succinylbenzoate synthase (Q5L1G9; experimental; PMID:16584181)
- Listeria innocua serovar 6a (strain ATCC BAA-680 / CLIP 11262): menC, o-succinylbenzoate synthase (Q927X3; experimental; PMID:24872444)
- Staphylococcus aureus (strain COL): menC, o-succinylbenzoate synthase (A0A0H2WWB5; experimental; PMID:24872444)
- Thermobifida fusca (strain YX): menC, o-succinylbenzoate synthase (Q47Q21; experimental; PMID:24060347, PMID:24872444)
- Thermosynechococcus vestitus (strain NIES-2133 / IAM M-273 / BP-1): menC, o-succinylbenzoate synthase (Q8DJP8; experimental; PMID:24872444)
- Thermus thermophilus (strain ATCC 27634 / DSM 579 / HB8): TTHA0874, N-succinylamino acid racemase (Q5SJX8; experimental; PMID:24872444)
- Aliivibrio fischeri (strain ATCC 700601 / ES114) (Vibrio fischeri): menC, o-succinylbenzoate synthase (Q5E484; by sequence model)
- Aliivibrio fischeri (strain MJ11) (Vibrio fischeri): menC, o-succinylbenzoate synthase (B5FFK8; by sequence model)
- Aliivibrio salmonicida (strain LFI1238) (Vibrio salmonicida (strain LFI1238)): menC, o-succinylbenzoate synthase (B6EJ59; by sequence model)
- Arabidopsis thaliana (Mouse-ear cress): PHYLLO, Protein PHYLLO, chloroplastic (Q15KI9)
- Citrobacter koseri (strain ATCC BAA-895 / CDC 4225-83 / SGSC4696): menC, o-succinylbenzoate synthase (A8ADX2; by sequence model)
- Edwardsiella ictaluri (strain 93-146): menC, o-succinylbenzoate synthase (C5B7H9; by sequence model)
- Enterobacter sp. (strain 638): menC, o-succinylbenzoate synthase (A4WCP6; by sequence model)
- Escherichia coli (strain 55989 / EAEC): menC, o-succinylbenzoate synthase (B7LAS7; by sequence model)
- Escherichia coli (strain ATCC 8739 / DSM 1576 / NBRC 3972 / NCIMB 8545 / WDCM 00012 / Crooks): menC, o-succinylbenzoate synthase (B1IXS5; by sequence model)
- Escherichia coli (strain K12 / DH10B): menC, o-succinylbenzoate synthase (B1X8X5; by sequence model)
- Escherichia coli (strain K12 / MC4100 / BW2952): menC, o-succinylbenzoate synthase (C4ZUA4; by sequence model)
- Escherichia coli (strain SE11): menC, o-succinylbenzoate synthase (B6I7K5; by sequence model)
- Escherichia coli (strain SMS-3-5 / SECEC): menC, o-succinylbenzoate synthase (B1LLL6; by sequence model)
- Escherichia coli (strain UTI89 / UPEC): menC, o-succinylbenzoate synthase (Q1R9F3; by sequence model)
- Escherichia coli O127:H6 (strain E2348/69 / EPEC): menC, o-succinylbenzoate synthase (B7UFS4; by sequence model)
- Escherichia coli O139:H28 (strain E24377A / ETEC): menC, o-succinylbenzoate synthase (A7ZP80; by sequence model)
- Escherichia coli O157:H7: menC, o-succinylbenzoate synthase (P58484; by sequence model)
- Escherichia coli O157:H7 (strain EC4115 / EHEC): menC, o-succinylbenzoate synthase (B5YXQ5; by sequence model)
- Escherichia coli O17:K52:H18 (strain UMN026 / ExPEC): menC, o-succinylbenzoate synthase (B7N5M7; by sequence model)
- Escherichia coli O1:K1 / APEC: menC, o-succinylbenzoate synthase (A1ADB3; by sequence model)
- Escherichia coli O45:K1 (strain S88 / ExPEC): menC, o-succinylbenzoate synthase (B7MG29; by sequence model)
- Escherichia coli O6:H1 (strain CFT073 / ATCC 700928 / UPEC): menC, o-succinylbenzoate synthase (Q8FFL4; by sequence model)
- Escherichia coli O6:K15:H31 (strain 536 / UPEC): menC, o-succinylbenzoate synthase (Q0TFI0; by sequence model)
- Escherichia coli O7:K1 (strain IAI39 / ExPEC): menC, o-succinylbenzoate synthase (B7NNU1; by sequence model)
- Escherichia coli O8 (strain IAI1): menC, o-succinylbenzoate synthase (B7M5U4; by sequence model)
- Escherichia coli O81 (strain ED1a): menC, o-succinylbenzoate synthase (B7MXE4; by sequence model)
- Escherichia coli O9:H4 (strain HS): menC, o-succinylbenzoate synthase (A8A2C9; by sequence model)
- Escherichia fergusonii (strain ATCC 35469 / DSM 13698 / CCUG 18766 / IAM 14443 / JCM 21226 / LMG 7866 / NBRC 102419 / NCTC 12128 / CDC 0568-73): menC, o-succinylbenzoate synthase (B7LM69; by sequence model)
- Geobacillus kaustophilus: menC, o-succinylbenzoate synthase (B1A612; by sequence model)
- Geobacillus stearothermophilus (Bacillus stearothermophilus): menC, o-succinylbenzoate synthase (A0A0P0ZBS7; by sequence model)
- Haemophilus influenzae (strain ATCC 51907 / DSM 11121 / KW20 / Rd): menC, o-succinylbenzoate synthase (P44961; by sequence model)
- Klebsiella pneumoniae subsp. pneumoniae (strain ATCC 700721 / MGH 78578): menC, o-succinylbenzoate synthase (A6TBV5; by sequence model)
- Klebsiella variicola (strain 342) (Klebsiella pneumoniae): menC, o-succinylbenzoate synthase (B5XNX3; by sequence model)
- Mycobacterium bovis (strain ATCC BAA-935 / AF2122/97): menC, o-succinylbenzoate synthase (P65426; by sequence model)
- Mycobacterium bovis (strain BCG / Pasteur 1173P2): menC, o-succinylbenzoate synthase (A1KG30; by sequence model)
- Mycobacterium bovis (strain BCG / Tokyo 172 / ATCC 35737 / TMC 1019): menC, o-succinylbenzoate synthase (C1AKN3; by sequence model)
- Mycobacterium leprae (strain TN): menC, o-succinylbenzoate synthase (Q9CBB2; by sequence model)
- Mycobacterium marinum (strain ATCC BAA-535 / M): menC, o-succinylbenzoate synthase (B2HRP4; by sequence model)
- Mycobacterium tuberculosis (strain ATCC 25177 / H37Ra): menC, o-succinylbenzoate synthase (A5TZT3; by sequence model)
- Mycobacterium tuberculosis (strain ATCC 25618 / H37Rv): menC, o-succinylbenzoate synthase (P9WJP3; by sequence model)
- Mycobacterium tuberculosis (strain CDC 1551 / Oshkosh): menC, o-succinylbenzoate synthase (P9WJP2; by sequence model)
- Mycobacterium ulcerans (strain Agy99): menC, o-succinylbenzoate synthase (A0PLU7; by sequence model)
- Mycolicibacterium smegmatis (strain ATCC 700084 / mc(2)155) (Mycobacterium smegmatis): menC, o-succinylbenzoate synthase (A0QRG0; by sequence model)
- Pasteurella multocida (strain Pm70): menC, o-succinylbenzoate synthase (Q9CLV7; by sequence model)
- Pectobacterium atrosepticum (strain SCRI 1043 / ATCC BAA-672) (Erwinia carotovora subsp. atroseptica): menC, o-succinylbenzoate synthase (Q6D7W1; by sequence model)
- Pectobacterium carotovorum subsp. carotovorum (strain PC1): menC, o-succinylbenzoate synthase (C6DBP5; by sequence model)
- Photorhabdus laumondii subsp. laumondii (strain DSM 15139 / CIP 105565 / TT01) (Photorhabdus luminescens subsp. laumondii): menC, o-succinylbenzoate synthase (Q7N2K6; by sequence model)
- Proteus mirabilis (strain HI4320): menC, o-succinylbenzoate synthase (B4EZ39; by sequence model)
- Salmonella agona (strain SL483): menC, o-succinylbenzoate synthase (B5EZI5; by sequence model)
- Salmonella arizonae (strain ATCC BAA-731 / CDC346-86 / RSK2980): menC, o-succinylbenzoate synthase (A9MJB9; by sequence model)
- Salmonella choleraesuis (strain SC-B67): menC, o-succinylbenzoate synthase (Q57M50; by sequence model)
- Salmonella dublin (strain CT_02021853): menC, o-succinylbenzoate synthase (B5FPE5; by sequence model)
- Salmonella enteritidis PT4 (strain P125109): menC, o-succinylbenzoate synthase (B5R2Y7; by sequence model)
- Salmonella gallinarum (strain 287/91 / NCTC 13346): menC, o-succinylbenzoate synthase (B5RCD1; by sequence model)
- Salmonella heidelberg (strain SL476): menC, o-succinylbenzoate synthase (B4TBH3; by sequence model)
- Salmonella newport (strain SL254): menC, o-succinylbenzoate synthase (B4SYX8; by sequence model)
- Salmonella paratyphi A (strain AKU_12601): menC, o-succinylbenzoate synthase (B5BCN9; by sequence model)
- Salmonella paratyphi A (strain ATCC 9150 / SARB42): menC, o-succinylbenzoate synthase (Q5PN73; by sequence model)
- Salmonella paratyphi B (strain ATCC BAA-1250 / SPB7): menC, o-succinylbenzoate synthase (A9N5A5; by sequence model)
- Salmonella paratyphi C (strain RKS4594): menC, o-succinylbenzoate synthase (C0Q062; by sequence model)
- Salmonella schwarzengrund (strain CVM19633): menC, o-succinylbenzoate synthase (B4TPI9; by sequence model)
- Salmonella typhi: menC, o-succinylbenzoate synthase (P58485; by sequence model)
- Salmonella typhimurium (strain LT2 / SGSC1412 / ATCC 700720): menC, o-succinylbenzoate synthase (P58486; by sequence model)
- Shigella boydii serotype 18 (strain CDC 3083-94 / BS512): menC, o-succinylbenzoate synthase (B2TW47; by sequence model)
- Shigella boydii serotype 4 (strain Sb227): menC, o-succinylbenzoate synthase (Q31YJ6; by sequence model)
- Shigella dysenteriae serotype 1 (strain Sd197): menC, o-succinylbenzoate synthase (Q32DS7; by sequence model)
- Shigella flexneri: menC, o-succinylbenzoate synthase (Q83QT6; by sequence model)
- Shigella sonnei (strain Ss046): menC, o-succinylbenzoate synthase (Q3YZU5; by sequence model)
- Synechocystis sp. (strain ATCC 27184 / PCC 6803 / Kazusa): menC, o-succinylbenzoate synthase (Q55117; by sequence model)
- Vibrio cholerae serotype O1 (strain ATCC 39315 / El Tor Inaba N16961): menC, o-succinylbenzoate synthase (Q9KQM6; by sequence model)
- Vibrio cholerae serotype O1 (strain M66-2): menC, o-succinylbenzoate synthase (C3LNS3; by sequence model)
- Yersinia enterocolitica serotype O:8 / biotype 1B (strain NCTC 13174 / 8081): menC, o-succinylbenzoate synthase (A1JKU9; by sequence model)
- Yersinia pestis: menC, o-succinylbenzoate synthase (P58487; by sequence model)
- Yersinia pestis (strain Pestoides F): menC, o-succinylbenzoate synthase (A4TM05; by sequence model)
- Yersinia pestis bv. Antiqua (strain Angola): menC, o-succinylbenzoate synthase (A9R6I7; by sequence model)
- Yersinia pestis bv. Antiqua (strain Antiqua): menC, o-succinylbenzoate synthase (Q1C6E0; by sequence model)
- Yersinia pestis bv. Antiqua (strain Nepal516): menC, o-succinylbenzoate synthase (Q1CHT2; by sequence model)
- Yersinia pseudotuberculosis serotype I (strain IP32953): menC, o-succinylbenzoate synthase (Q669D0; by sequence model)
- Yersinia pseudotuberculosis serotype IB (strain PB1/+): menC, o-succinylbenzoate synthase (B2K7Z0; by sequence model)
- Yersinia pseudotuberculosis serotype O:1b (strain IP 31758): menC, o-succinylbenzoate synthase (A7FGT5; by sequence model)
- Yersinia pseudotuberculosis serotype O:3 (strain YPIII): menC, o-succinylbenzoate synthase (B1JH91; by sequence model)

Literature: PMID:14705949, PMID:8335646, PMID:10194342, PMID:14661953, PMID:10978150
